(Glc3Me6Me)1 (LRha)1
KEGG glycan G12549

## Properties
* Mass: 354.4
* Composition: (Glc3Me6Me)1 (LRha)1

## Cross-references
* CCSD
* GlyTouCan: G46815ZG
* JCGGDB: JCGG-STR016063
